# LMOD1 mutation
KEGG variant 25802v1, Homo sapiens
Type: Loss of function
Gene: LMOD1  leiomodin 1

[Variations]
mutations; OmimVar: 602715

[Networks]
Cytoskeleton in muscle cells (nt06539)

[Diseases]
Megacystis microcolon intestinal hypoperistalsis syndrome (H01869)

[References]
Halim D et al. Loss of LMOD1 impairs smooth muscle cytocontractility and causes megacystis microcolon intestinal hypoperistalsis syndrome in humans and mice. Proc Natl Acad Sci U S A 114:E2739-E2747 (2017) doi:10.1073/pnas.1620507114
